Curated chemical-gene interactions, Comparative Toxicogenomics Database
Organism: Rattus norvegicus

The compound results in increased expression of mRNA:
- A630001G21Rikl, Acer2, Ackr4, Ada, Adamts1, Adamts7, Adamtsl4, Aebp1, Agpat2, Akr1c14, Akr1c19, Aldh1a3, Ambp, Angpt2, Anxa1, Apoc2, Apol3l1, Apol9a, Apold1, Arhgap28, Asb2, Atp10d, Azgp1, Qtgal, Bgn, Bmp5, Bmp7, Btg2, Btnl3, C1qtnf7, C2h1orf54, Camp, Ca9, Casp12, Ccl19, Ccn1, Ccn5, Cd22, Cd248, Cd6, Cd7, Cd74, Cdh1, Cdh5, Cela3b, Cenpw, Ch25h, Chrnb3, Cirop, Cmtm8, Coch, Col4a6, Col5a1, Col6a2, Colec12, Cp, Cpxm2, Crabp2, Cthrc1, Cxcl13, Cyb561a3, Cyp2c11, Dcn, Degs2, Dennd1a, Dio3, Dnmt1, Dnmt3a, Doc2g, Dpp4, Dscc1, Duox2, Ecm1, Ednra, Egfem1, Eln, Emp3, Epha2, Esco2, Esr1, Evpl, Exoc3l2, Eya2, F13a1, Fam110d, Fam180a, Fam184b, Fam221a, Fam227b, Fblim1, Fbln1, Fga, Filip1l, Fmo2, Fmo3, Fn1, Foxa3, Foxc2, Foxf1, Gem, Gfpt2, Ggt5, Gimap5, Glis1, Glra1, Gper1, Gpr4, Gprc5a, Gprc5c, Hcar1, Hif3a, Hrct1, Hs3st3a1, Hs3st6, Hsd17b13, Ifi44l, Ifit3, Igfbp6, Igfn1, Il27ra, Insrr, Iqcc, Irs3, Islr, Ism2, Itga5, Itih2, Jph2, Kcnd3, Kcnk7, Kcnn4, Kcns1, Klf4, Klra2, Klrb1a, L1td1, Lepr, Lox, Loxl2, Lrg1, Lrrc32, Lrrc71, Ltbp2, Lum, Maff, Magel2, Marveld1, Megf6, Meltf, Mgp (PMID 35098321)
- Mical2, Mmp28, Mrgprf, Mroh6, Mustn1, Myl9, Nfatc4, Niban3, Nkx6-1, Notum, Nutm1, Oas1b, Oit3, Osr1, Osr2, P2rx2, P3h2, Pafah1b3, Pcolce, Pdc, Pdia5, Penk, Perm1, Pgf, Pla2g3, Plaat5, Plac9, Plp2, Plscr1, Pmf1, Pnldc1, Prdm6, Prg4, Prkch, Prrx1, Ptgds, Ptgis, Pyroxd2, Ranbp3l, Rbm20, Rbpms, Rd3l, Rec114, Rem1, Rergl, Rgs13, Rhbdf2, Rpl17-ps16, Rspo4, RT1-Da, RT1-Db1, RT1-M6-2, Rtbdn, Rwdd2a, S100a6, Sag, Serpine1, Sfrp1, Sh2d4a, Shisa3, Sik1, Slc11a1, Slc19a3, Slc22a6, Slc22a8, Slc25a45, Slc2a4, Slc39a12, Slc47a1, Slc6a12, Slc6a13, Sln, Smad6, Snx31, Srarp, Ssc5d, Stil, Sult1a1, Syt8, Syt9, Tagln, Tbx15, Tbx18, Tcam1, Tcp11, Tgm7, Thbs4, Tinagl1, Tm4sf19, Tmem252, Tmem45a, Tnfaip2, Tnnt2, Traf5, Trarg1, Trip13, Tubb6, Upk1b, Vgll3, Vim, Vtn, Vwf, Wnt6, Zbbx, Zfp36, Zfp438 (PMID 35098321)

The compound results in decreased expression of mRNA:
- Abca4, Acoxl, Alb, Alkal2, Ankrd34c, Aqp1, Arc, Atp5hl1, Brinp2, Btg1c, Camk1g, Camk4, Capsl, Ca3, Cbln4, Ccdc134, Ccdc191, Ccdc77, Cdkl4, Clca1, Cldn1, Cldn2, Clic6, Clxn, Cmc1, Crabp1, Crb2, Crhbp, Cyp4f4, Deup1, Dgkh, Dnah17, Dsg2, Dusp4, Dusp5, Dusp6, Egr2, Egr4, Elfn1, Enpp2, Epha10, Etv5, F5, Fam161a, Fam78a, Fancb, Fgf10, Fgf16, Fgfr1, Fhad1, Fkbp6, Folr1, Fst, Galnt9, Gdf7, Giot1, Gjc3, Glycam1, Gna14, Gpr161, Gpr3, Grem1, Hcrtr1, Homer1, Hoxc4, Htr5b, Ibsp, Ifi27, Igfbp4, Itgb6, Itprid1, Itpripl1, Kcne2, Kcnh5, Kcnip1, Kl, Lcn2, Lmx1a, Loxhd1, Lrrtm3, Ly6g5b, Macrod2, Man1a1, Man2b2, Mfrp, Mia, Mrps24, Musk, Ngf, Nmur2, Npy, Ntrk1, Nts, Osbpl3, Pcp2, Pde1c, Per2, Pigc, Pla2g5, Pnoc, Polq, Prlr, Prr3, Prr32, Ptges3l, Rasd1, Rasl11a, Rbp2, Rflnb, Rgs8, Rnf128, Robo3, Ros1, Rpl15l1, Rsph4a, Rspo1, Satb2, Sdf2l1, Sgo2, Shc3, Slc16a6, Slc44a5, Slc4a11, Slc4a5, Sncg, Snx8, Sostdc1, Spata18, Spred3, Sprr1a, Spry4, Sptssb, Sst, Stac, Stc1, Stc2, Synj2, Tc2n, Tekt1, Tmem72, Tor3a, Tpst1, Trappc6a, Trns1, Ttc41, Ttr, Ubash3b, Unc93a, Vav2, Vgf (PMID 35098321)
- Vwa5b1, Yipf6, Zfp474, Zscan10 (PMID 35098321)

The compound results in increased methylation of gene:
- Cmc1, Dusp4, Dusp6, Enpp2, Fgf16, Fgfr1, Ifi27, Man2b2, Satb2, Slc16a6, Snx8, Tpst1, Vav2, Zscan10 (PMID 35098321)

The compound results in increased expression of protein:
- Dnmt1, Dnmt3b (PMID 35098321)

The compound results in decreased methylation of gene:
- Penk (PMID 35098321)

Effects on cell and tissue processes:
- the compound results in decreased dendritic spine, in CA1 Region, Hippocampal, Pyramidal Cells (PMID 35098321)
- the compound results in decreased dendritic spine, in Dentate Gyrus, Neurons (PMID 35098321)

Compound: LPM4870108 (MeSH C000723544)
